One subsystem of OptFlux repository model iAC560, a genome-scale metabolic model of Leishmania major strain Friedlin: 2 reactions and 2 genes.

- 0.01 1 alkyl 2 acylglycerol 3 phosphate + H2O -> 0.01 1 alkyl 2 acylglycerol + Phosphate in the cytosol. alkyl glycerol phosphate hydrolase (EC 3.1.3.4), encoded by LmjF18.0440 or LmjF19.1350.
- 0.01 Alkylglycerone phosphate + H + Nicotinamide adenine dinucleotide phosphate reduced -> 0.01 1 alkylglycerol 3 phosphate + NADP+ in the cytosol. acylglycerone-phosphate reductase (EC 1.1.1.101), no gene assigned.

Subsystem: *Ether Lipid Metabolism